Cross-species comparison of PCD factors implicated in aging
Programmed cell death in aging. John Tower. Ageing Res Rev. ;23(Pt A):90-100. PMC4480161, F1

Cross-species comparison of PCD factors implicated in aging. The factors and regulatory relationships that appear similar between mammals, C. elegans and S. cerevisiae are emphasized; additional regulatory factors exist for each species but are not indicated for sake of clarity. For mammals the canonical intrinsic caspase-dependent apoptotic pathway is outlined. AIF and EndoG are caspase-independent and translocate to the nucleus where they mediate DNA fragmentation and chromatin condensation. Please see text for details.

Candidate Caenorhabditis elegans genes, from OCR of the figure and alias matching: fis-1, drp-1, nuc-1, bir-1, egl-1, ced-9, ced-4, ced-3
Candidate Homo sapiens genes, from OCR of the figure and alias matching: FIS1, DNM1, AIF1, ENDOG, HTRA2
Candidate Mus musculus genes, from OCR of the figure and alias matching: Fis1, Dnm1, Aif1, Endog, Htra2
